cdk5rap3 (ZFIN:ZDB-GENE-040625-90)
Organism: Danio rerio
Type: Gene Ontology causal activity model

Annotated activities:
- cdk5rap3 has no recorded molecular function [GO_REF:0000015]
- cdk5rap3 acts causally upstream of or within epiboly involved in gastrulation with mouth forming second [PMID 21523853]
- cdk5rap3 acts causally upstream of or within cell-cell adhesion involved in gastrulation [PMID 21523853]
- cdk5rap3 acts causally upstream of or within regulation of mitotic cell cycle [PMID 21523853]